MNXR139624: 3D-(3,5/4)-trihydroxycyclohexane-1,2-dione acylhydrolase (decyclizing)

Reaction: 3D-3,5/4-trihydroxycyclohexane-1,2-dione + H2O = H(+) + 5-deoxy-D-glucuronate
Mass and charge balanced.
EC numbers: 3.7.1.-; 3.7.1.22 (3D-(3,5/4)-trihydroxycyclohexane-1,2-dione acylhydrolase (decyclizing))

The same reaction in each source database:
- KEGG R08603 (3D-(3,5/4)-trihydroxycyclohexane-1,2-dione acylhydrolase (decyclizing)): 3D-3,5/4-Trihydroxycyclohexane-1,2-dione + H2O <=> 5-Deoxy-D-glucuronate
- MetaCyc RXN-14149: 3D-(3,5/4)-trihydroxycyclohexane-1,2-dione + H2O => 5-deoxy-D-glucuronate + H+
- Rhea 25836: 3D-3,5/4-trihydroxycyclohexane-1,2-dione + H2O = 5-deoxy-D-glucuronate + H(+)
- ModelSEED rxn12147 (3D-(3,5/4)-Trihydroxycyclohexane-1,2-dione acylhydrolase (decyclizing); 3D-(3,5/4)-Trihydroxycyclohexane-1,2-dione hydrolase; 3D-(3,5/4)-trihydroxycyclohexane-1,2-dione acylhydrolase (decyclizing); R08603): H2O + DKDI = H+ + 5-Deoxy glucuronic acid
